MNXR123792: electron transfer flavoprotein Q oxidoreductase

Reaction: a reduced electron-transfer flavoprotein + a ubiquinone = an oxidized electron-transfer flavoprotein + a ubiquinol
Not balanced or not checked.
Compounds:
- a reduced electron-transfer flavoprotein (MNXM2229; metacycM:ETF-Reduced), C13H13N4O2*, charge 0, SMILES [*]CN1C2=C(C=C(C)C(C)=C2)NC2=C1NC(=O)NC2=O
- a ubiquinone (MNXM731778; metacycM:Ubiquinones), C14H17O4*, charge 0, SMILES [*]C/C(C)=C/CC1=C(C)C(=O)C(OC)=C(OC)C1=O
- an oxidized electron-transfer flavoprotein (MNXM53428; metacycM:ETF-Oxidized), C13H10N4O2*, charge -1, SMILES [*]CN1C2=CC(C)=C(C)C=C2N=C2C(=O)[N-]C(=O)N=C21
- a ubiquinol (MNXM732273; metacycM:Ubiquinols), C14H19O4*, charge 0, SMILES [*]C/C(C)=C/CC1=C(C)C(O)=C(OC)C(OC)=C1O
EC numbers: 1.5.5.1 (electron-transferring-flavoprotein dehydrogenase)

The same reaction in each source database:
- MetaCyc RXN66-550: a ubiquinone + a reduced electron-transfer flavoprotein => a ubiquinol + an oxidized electron-transfer flavoprotein + H+
- ModelSEED rxn17250 (electron transfer flavoprotein Q oxidoreductase; 1.5.5.1-RXN.c; ETF-QO; ETF:ubiquinone oxidoreductase; electron transfer flavoprotein dehydrogenase; electron transfer flavoprotein reductase; electron transfer flavoprotein-ubiquinone oxidoreductase; electron-transferring-flavoprotein dehydrogenase; electron-transferring-flavoprotein:ubiquinone oxidoreductase): ETF-Reduced + Ubiquinones = H+ + ETF-Oxidized + Ubiquinols
- ModelSEED rxn17251 (electron transfer flavoprotein Q oxidoreductase; 1.5.5.1-RXN.m; ETF-QO; ETF:ubiquinone oxidoreductase; electron transfer flavoprotein dehydrogenase; electron transfer flavoprotein reductase; electron transfer flavoprotein-ubiquinone oxidoreductase; electron-transferring-flavoprotein dehydrogenase; electron-transferring-flavoprotein:ubiquinone oxidoreductase): ETF-Reduced + Ubiquinones = H+ + ETF-Oxidized + Ubiquinols
